Kinetic measurements of one enzymatic reaction
Cryptococcus flavus: aldehyde reductase (EC 1.1.1.21). Source: Xylose reductase from the Basidiomycete fungus Cryptococcus flavus: purification, steady-state kinetic characterization, and detailed analysis of the substrate binding pocket using structure-activity relationships (PMID 12761304).
  forward direction; rate law Michaelis-Menten; recombinant; pH 7, 25 °C; kcat/Km(3-Pyridinecarboxaldehyde) 5.6e+04 M^-1 s^-1, concentration(NADPH) 0.00022 M, kcat 15.1 s^-1, Km(3-Pyridinecarboxaldehyde) 0.00027 M
Gallus gallus: alcohol dehydrogenase (NADP+) (EC 1.1.1.2). Source: Isolation and characterization of multiforms of aldehyde reductase in chicken kidney (PMID 6343086).
  forward direction; tissue kidney; rate law Michaelis-Menten; pH 6, 25 °C; Km(3-Pyridinecarboxaldehyde) 0.003 M, Vmax 0.0004167 mol s^-1 g^-1, concentration(NADPH) 8e-05 M
  forward direction; tissue kidney; rate law Michaelis-Menten; pH 6, 25 °C; Vmax 0.0001318 mol s^-1 g^-1, Km(3-Pyridinecarboxaldehyde) 4.2e-05 M, concentration(NADPH) 8e-05 M
  forward direction; tissue kidney; rate law Michaelis-Menten; pH 6, 25 °C; concentration(NADPH) 8e-05 M, Km(3-Pyridinecarboxaldehyde) 0.0029 M, Vmax 0.000395 mol s^-1 g^-1
Gallus gallus: aldehyde reductase (EC 1.1.1.21). Source: Isolation and characterization of multiforms of aldehyde reductase in chicken kidney (PMID 6343086).
  forward direction; tissue kidney; rate law Michaelis-Menten; pH 6, 25 °C; Km(3-Pyridinecarboxaldehyde) 0.0444 M, Vmax 0.0001633 mol s^-1 g^-1, concentration(NADPH) 8e-05 M
  forward direction; tissue kidney; rate law Michaelis-Menten; pH 6, 25 °C; Vmax 0.0001817 mol s^-1 g^-1, concentration(NADPH) 8e-05 M, Km(3-Pyridinecarboxaldehyde) 0.05 M
Sus scrofa: alcohol dehydrogenase (NADP+) (EC 1.1.1.2), AKR1A1 (P50578). Source: Triphosphopyridine Nucleotide-linked Aldehyde Reductase (PMID 4402936).
  forward direction; tissue kidney; pH 7, 25 °C; kcat 26.83 s^-1, concentration(3-Pyridinecarboxaldehyde) 0.001 M, concentration(NADPH) 0.0002 M, Km(3-Pyridinecarboxaldehyde) 0.0026 M
  reverse direction; tissue kidney; pH 10, 25 °C; concentration(3-Pyridinemethanol) 0.1 M, kcat 26.83 s^-1, Km(3-Pyridinemethanol) 0.0026 M, concentration(NADPH) 0.0005 M

Reaction: H+ + NADPH + 3-Pyridinecarboxaldehyde <-> NADP+ + 3-Pyridinemethanol (SABIO-RK)
MetaNetX Reaction: MNXR132894
Rhea Reaction: 58779